ESR1-KDM3A-TNK2 complex
Homo sapiens, CORUM

Activated TNK2 (ACK1) binds to the estrogen receptor (ESR1) and translocates to the nucleus where it recruits histone demethylase KDM3A to the promoter region of HOXA1 to regulate transcriptional outcome. TNK2 (ACK1) inhibition suppresses HOXA1 transcription (PMID: 25347744; 25148682).

Synonyms: ACK1-KDM3A-ESR1 complex
Functions: regulation of gene expression; regulation of intracellular estrogen receptor signaling pathway; epigenetic regulation of gene expression; regulation of peptidyl-tyrosine phosphorylation
Cell line: MCF-7 cells
Purification: anti tag coimmunoprecipitation
Reference: PMID 25148682

Subunits (3):
- TNK2 (tyrosine kinase non receptor 2): Activated CDC42 kinase 1
- KDM3A (lysine demethylase 3A): Lysine-specific demethylase 3A
- ESR1 (estrogen receptor 1): Estrogen receptor
